Pathway: L-leucine biosynthesis
Organism: Phycomyces blakesleeanus (strain ATCC 8743b / DSM 1359 / FGSC 10004 / NBRC 33097 / NRRL 1555)

Class: Amino-acid biosynthesis

Sub-pathway: L-leucine from 3-methyl-2-oxobutanoate
Step 2 of 4: 3-isopropylmalate dehydratase, gene leu1, UniProt P18250, EC 4.2.1.33
  (2R,3S)-3-isopropylmalate = (2S)-2-isopropylmalate [RHEA:32287]
  Cofactors: [4Fe-4S] cluster
